EC 3.4.21.75: Furin (BRENDA) (part 8 of 10)
Reaction: Release of mature proteins from their proproteins by cleavage of -Arg-Xaa-Yaa-Arg-/- bonds, where Xaa can by any amino acid and Yaa is Arg or Lys. Releases albumin, complement component C3 and von Willebrand factor from their respective precursors

Protein in Mus musculus: expression in Chinese hamster ovary cells [Hatsuzawa 1992a, Nakayama 1994, Brennan 1994a, Hatsuzawa 1992b, Zhou 1993]; truncated form; expression in Chinese hamster ovary cells [Oda 1992]; studied in [Rehemtulla 1992, Brennan 1994b, Henrich 2003, Peinado 2004, Rozan 2004, Anders 2006, Guimont 2007, Guo 2008, Kurmanova 2007, Decha 2008, Pesu 2006, Silvestri 2008, Veit 2007, Bruns 2007, Blanchet 2008, Gagliardo 2009, Gagnon 2009, Dragulescu-Andrasi 2009, Cousin 2009, Tian 2010, Pavlaki 2011, Kuester 2011, Essalmani 2011, Hajdin 2010, Zhou 2013]; rat somatomammotroph cell line, GH4C1 infected with vaccinia virus recombinants of murine PC1 [Jean 1993]; mouse [Sarac 2002, Cameron 2000, Bowler 2002]; recombinant [Dey 2004]; C57/BL6 mice [Shiryaev 2007]; Furin (P23188) [Ortutay 2015]
Natural substrates and products in Mus musculus: proprotein processing activity [Oda 1992]; endoproteolytic cleavage at paired basic residues of proproteins of the eukaryotic secretory pathway [Rehemtulla 1992]; role in processing of proenkephalin [Zhou 1993]; mouse pro-growth hormone-releasing hormone + H2O -> ? (production of mature growth hormone-releasing hormone from pro-growth hormone-releasing hormone is a stepwise process mediated predomionantly by furin at the N-terminal cleavage site followed by PC1/3 at the C terminus) [Dey 2004]; HIV-1 Tat protein + H2O -> ? (furin processing is a likely mechanism for inactivating extracellular HIV-1 Tat protein. Furin cleavage reduces the transactivation activity of tat without preventing Tat uptake and entry into the nucleus) [Rozan 2004]; the bioluminescence emission in the presence of firefly luciferase is furin-dependent and specific in living mice, overview [Dragulescu-Andrasi 2009]; full-length (pro)renin receptor + H2O -> soluble (pro)renin receptor + 10 kDa fragment of (pro)renin receptor (i.e. (P)RR, cleavage site at Arg275-X-X-Arg278-/-, no activity with (P)RR mutant R275A/KT/R278A. The soluble form of the (pro)renin receptor generated through intracellular cleavage by furin is secreted in plasma; product: i.e. s(P)RR, a 28 kDa protein) [Cousin 2009]; proprotein convertase PCSK9 + H2O -> ? (product: PCSK9 is inactivated by furin by cleavage at residue R218. PCSK9 mutants R218S and F216L show a 50% reduction in the levels of the inactivated form) [Essalmani 2011]; type 1 IGF receptor pro-form + H2O -> mature type I IDF receptor + ? [Zhou 2013]; pro-Notch1 + H2O -> Notch1 + propeptide [Ortutay 2015]; proform tissue growth factor 1beta + H2O -> tissue growth factor beta1 + propeptide [Ortutay 2015]
Substrates and products in Mus musculus: Prorenin + H2O -> ? [Hatsuzawa 1992a]; Protein precursor + H2O -> ? [Hatsuzawa 1992a]; tert-butoxycarbonyl-Arg-Val-Arg-Arg-4-methylcoumarin 7-amide + H2O -> tert-butoxycarbonyl-Arg-Val-Arg-Arg + 7-amino-4-methylcoumarin [Hatsuzawa 1992a, Nakayama 1994, Hatsuzawa 1992b, Jean 1993, Zhou 1993]; Protein precursor + H2O -> ? (proalbumin (human)) [Brennan 1994a, Oda 1992]; Synthetic peptides + H2O -> ? (based on the N-terminal sequence of human proalbumin) [Brennan 1994a]; Protein precursor + H2O -> ? (cleavage of-Arg-Xaa-Yaa-Arg-+- bonds where Xaa can be any amino acid and Yaa is Arg or Lys) [Hatsuzawa 1992b]; Protein precursor + H2O -> ? (human complement pro-C3) [Oda 1992]; Protein precursor + H2O -> ? (pro-von Willebrand factor (both the P4 arginine and the P2 lysine play an important role in substrate recognition)) [Rehemtulla 1992]; Protein precursor + H2O -> ? (rapid cleavage of the-Arg-Arg-Asp-site, no significant cleavage of natural unprocessed variants with cleavage site sequences of-Arg-Arg-Val-, His-Arg-Asp- or Cys-Arg-Asp) [Brennan 1994b]; Acetyl-Arg-Ser-Lys-Arg-4-methylcoumarin 7-amide + H2O -> ? [Jean 1993]; pGlu-Arg-Thr-Lys-Arg-4-methylcoumarin 7-amide + H2O -> pGlu-Arg-Thr-Lys-Arg + 7-amino-4-methylcoumarin [Jean 1993]; Carboxybenzyl-Arg-Ser-Lys-Arg-4-methylcoumarin 7-amide + H2O -> ? [Zhou 1993]; synthetic tripeptide substrates containing only pairs of basic amino acids are not well cleaved [Zhou 1993]; the term -+- depicts the point of cleavage, the enzyme prefers substrates with an arginine 4-amino acid amino-terminal to the cleavage site [Zhou 1993]; Pyr-Arg-Thr-Lys-Arg-4-methylcoumarin 7-amide + H2O -> ? [Zhou 1993]; Pseudomonas aeruginosa exotoxin A + H2O -> ? [Sarac 2002]; lethal factor inhibitor 2 + H2O -> ? [Peinado 2004]; pGlu-Arg-Thr-Lys-Arg-4-methylcoumaryl-7-amide + H2O -> ? [Peinado 2004]; mouse pro-growth hormone-releasing hormone + H2O -> ? (furin is the most efficient convertase in cleaving the N-terminal RXXR/RXRR site) [Dey 2004]; HIV-1 Tat protein + H2O -> ? (furin cleaves full-length Tat protein between amino acid 56 and 57, irrespective of seuence differences at amino acid 57) [Rozan 2004]; RPTPkappa + H2O -> ? [Anders 2006]; parathyroid hormone-related peptide + H2O -> ? [Guimont 2007]; TACE/ADAM17 + H2O -> ? [Guimont 2007]; TGFbeta1 + H2O -> ? [Guimont 2007]; high pathogenic H5N1 hemagglutinin + H2O -> ? (furin can only cleave the high pathogenic hemagglutinin. It generates most of its selectivity through interactions with subsites P1, P4, and P6, with interactions at P2 being less important and little preference at P3, P5, P7, and P8. The S1, S4, and S6 pockets are specifically designed to accommodate arginine, with lysine substitution fitting less well in different degrees) [Guo 2008]
Substrates and products in Mus musculus: no cleavage of the low pathogenic H1N1 H1 hemagglutinin [Guo 2008]; is not able to cleave mutant Shiga-2D toxin [Kurmanova 2007]; Shiga toxin + H2O -> ? (not only the sequence known to be a minimal furin-recognition site, but also the structure around this site are important for furin processing of Shiga toxin and for rapid intoxication) [Kurmanova 2007]; hemagglutinin high pathogenic avian influenza virus subtype H5 + H2O -> ? (hemagglutinin loop of high pathogenic avian influenza virus subtype H5 binds much more tightly into the catalytic site of furin than the hemagglutinin low pathogenic avian influenza virus subtype H3 and hemagglutinin low pathogenic avian influenza virus subtype H5 systems. The -RRRKK- insertion in the hemagglutinin high pathogenic avian influenza virus subtype H5 in particular two arginines at S4 and S6 positions helps directly to hold the hemagglutinins cleavage loop in place by forming many strong hydrogen bonds between residues of hemagglutinin and furin) [Decha 2008]; hemagglutinin low pathogenic avian influenza virus subtype H3 + H2O -> ? [Decha 2008]; hemagglutinin low pathogenic avian influenza virus subtype H5 + H2O -> ? [Decha 2008]; soluble hemojuvelin originates from a furin cleavage at position 332-335. Soluble hemojuvelin is increased in cells overexpressing exogenous furin [Silvestri 2008]; Pseudomonas exotoxin A + H2O -> ? [Shiryaev 2007]; membrane-bound collagen XXIII + H2O -> shed collagen XXIII (furin is the major protease to process collagen XXIII. Processing occurs after the downstream recognition motif 94KIRTVR99, releasing the ectodomain) [Veit 2007]; epithelial Na+ channel + H2O -> ? (furin-dependent cleavage of the ectodomain at two sites in the alpha subunit and at a single site within the gamma subunit. Cleavage of the gamma subunit by furin and prostasin is required to release an inhibitory domain) [Bruns 2007]; nodal + H2O -> ? (cripto interacts with the nodal pro segment and mature domain and presents uncleaved precursor to extracellular furin that is recruited through its P-domain) [Blanchet 2008]; Boc-RVRR-7-amido-4-methylcoumarin + H2O -> Boc-RVRR + 7-amino-4-methylcoumarin [Gagliardo 2009]; pro-hepcidin + H2O -> active mature hepcidin (furin processes the iron-regulatory peptide hepcidin to the bioactive mature hepcidin-25 form) [Gagliardo 2009]; acetyl-RVRR-4-methylcoumarin 7-amide + H2O -> acetyl-RVRR + 7-amino-4-methylcoumarin [Dragulescu-Andrasi 2009]; acetyl-RVRR-aminoluciferin + H2O -> acetyl-RVRR + D-aminoluciferin (the substrate consists of D-aminoluciferin coupled to the C-terminus of furin recognition peptide sequence, furin cleaves at the C-terminal to the last arginine residue. In the presence of furin, the probes are hydrolyzed to remove the peptide caging group and generate free D-aminoluciferin which subsequently produces light emission in the presence of firefly luciferase) [Dragulescu-Andrasi 2009]
Substrates and products in Mus musculus: acetyl-RYKR-4-methylcoumarin 7-amide + H2O -> acetyl-RYKR + 7-amino-4-methylcoumarin [Dragulescu-Andrasi 2009]; acetyl-RYKR-aminoluciferin + H2O -> acetyl-RYKR + D-aminoluciferin (the substrate consists of D-aminoluciferin coupled to the C-terminus of furin recognition peptide sequence, furin cleaves at the C-terminal to the last arginine residue. In the presence of furin, the probes are hydrolyzed to remove the peptide caging group and generate free D-aminoluciferin which subsequently produces light emission in the presence of firefly luciferase) [Dragulescu-Andrasi 2009]; furin performs a calcium-dependent proteolytic cleavage at the C-terminus of a consensus amino acid motif R-X-K/R-R, with X being any amino acid. This tetrapeptide motif provides sufficient specificity to bind the active furin [Dragulescu-Andrasi 2009]; full-length (pro)renin receptor + H2O -> soluble (pro)renin receptor + 10 kDa fragment of (pro)renin receptor (i.e. (P)RR, a 35 kDa protein, cleavage site at Arg275-X-X-Arg278-/-, no activity with (P)RR mutant R275A/KT/R278A; product: i.e. s(P)RR, a 28 kDa protein) [Cousin 2009]; 3D structural environment of the furin binding pocket surrounding the core region P6-P2' of furin substrates, comparison to other protein convertases, to allow the rational design of novel specific molecular inhibitors targeting specific members of the mammalian proprotein convertase family, overview. The furin autocleavage site is RGVTKR75 -/- [Tian 2010]; Pyr-Arg-Thr-Lys-Arg-4-methylcoumarin 7-amide + H2O -> Pyr-Arg-Thr-Lys-Arg + 7-amino-4-methylcoumarin [Kuester 2011]; proprotein convertase PCSK9 + H2O -> ? (product: PCSK9 is inactivated by furin by cleavage at residue R218) [Essalmani 2011]
Metals and ions in Mus musculus: Ca2+ (required) [Hatsuzawa 1992a, Hatsuzawa 1992b, Jean 1993, Zhou 1993]; CoCl2 (partially restores activity after EDTA treatment) [Hatsuzawa 1992b]; MnCl2 (partially restores activity after EDTA treatment) [Hatsuzawa 1992b]; Ca2+ (2.46 mM) [Jean 1993]; Ca2+ (5 mM) [Zhou 1993]; Ca2+ (dependent) [Cameron 2000]; Ca2+ (dependent on) [Dragulescu-Andrasi 2009]
Activators (+) in Mus musculus: relationship between Sox-9 dependent expression of furin and the maturation/bioactivation of substrates involved in chondrogenesis. Peak expression of both furin mRNA and furin parathyroid hormone-related peptide maturation in ATDC5 cells during chondrocyte nodule formation stage [Guimont 2007]; furin induced by interleukin 12 [Pesu 2006]; furin is up-regulated by iron deficiency and hypoxia in association with the stabilization of HIF-1alpha [Silvestri 2008]
Inhibitors (-) in Mus musculus: antipain (moderately) [Hatsuzawa 1992a]; Cu2+ [Hatsuzawa 1992a, Hatsuzawa 1992b]; diisopropyl fluorophosphate [Hatsuzawa 1992a]; EDTA [Hatsuzawa 1992a, Hatsuzawa 1992b, Jean 1993, Zhou 1993]; Hg2+ [Hatsuzawa 1992a, Hatsuzawa 1992b]; leupeptin (moderately) [Hatsuzawa 1992a, Jean 1993]; NEM (moderately) [Hatsuzawa 1992a]; p-chloromercuribenzenesulfonic acid [Hatsuzawa 1992a, Hatsuzawa 1992b, Zhou 1993]; Zn2+ [Hatsuzawa 1992a, Hatsuzawa 1992b]; antipain [Hatsuzawa 1992b, Jean 1993]; diisopropyl fluorophosphate (moderately) [Hatsuzawa 1992b]; phenylmethanesulfonyl fluoride (moderately) [Hatsuzawa 1992b]; alpha1-antitrypsin (not inhibited by normal antitrypsin M) [Brennan 1994b]; antithrombin (not) [Brennan 1994b]; antithrombin/heparin (not: antithrombin alone) [Brennan 1994b]; Arg-oxime [Jean 1993]; Ca2+ (100 mM; activation below) [Jean 1993]; CDTA [Jean 1993]; EGTA [Jean 1993]; Lys-Arg chloromethyl ketone [Jean 1993]; not: pepstatin [Jean 1993]; NaCl (600 mM) [Jean 1993]; p-hydroxymercuribenzoate [Jean 1993]; phenylmethanesulfonyl fluoride (not) [Jean 1993]; tosyl-Lys chloromethyl ketone [Jean 1993]; D-Tyr-Ala-Lys-Arg-CH2Cl [Zhou 1993]; Pro-Gly-Lys-Arg-CH2Cl [Zhou 1993]; decanoyl-Arg-Val-Lys-Arg-chloromethylketone [Sarac 2002, Anders 2006, Decha 2008]; hexa-D-arginine [Sarac 2002, Cameron 2000]; Ac-D-Trp-D-Arg-D-Arg-D-Arg-D-Arg-D-Arg-NH2 [Cameron 2000]; Ac-D-Trp-D-Arg-D-Arg-D-Arg-D-Arg-D-Leu-NH2 [Cameron 2000]; Ac-D-Trp-D-Arg-D-Arg-D-Arg-D-Ile-D-Arg-NH2 [Cameron 2000]; Ac-D-Trp-D-Arg-D-Arg-D-Arg-D-Ile-D-Leu-NH2 [Cameron 2000]; Ac-HHKRRR-NH2 [Cameron 2000]; Ac-HRKRRR-NH2 [Cameron 2000]; Ac-KHKRRR-NH2 [Cameron 2000]; Ac-KRKRRR-NH2 [Cameron 2000]; Ac-LLRVKR [Cameron 2000]; Ac-LLRVKR-NH2 [Cameron 2000]; Ac-MHKRRR-NH2 [Cameron 2000]; Ac-MRKRRR-NH2 [Cameron 2000]; Ac-RHKRRR-NH2 [Cameron 2000]; Ac-RRKRRR-NH2 [Cameron 2000]; hepta-L-arginine [Cameron 2000]; hexa-L-arginine [Cameron 2000]; LLRVKR [Cameron 2000]; LLRVKR-NH2 [Cameron 2000]; nona-L-arginine (most potent inhibitor) [Cameron 2000]; octa-L-arginine [Cameron 2000]; penta-L-arginine [Cameron 2000]; tetra-L-arginine [Cameron 2000]; DYYHFWHRGVKRSLSPHRPRHSR i.e. profurin 39-62 [Henrich 2003]; (D-Arg)6 amide (IC50: 0.3 mM) [Peinado 2004]; (D-Arg)9 amide (IC50: 0.01 mM) [Peinado 2004]; lethal factor inhibitor 2 (IC50: 0.002 mM) [Peinado 2004]; decanoyl-Arg-Val-Lys-Arg-chloromethylketone (blocks furin activity, 99% inhibition of parathyroid hormone-related peptide maturation) [Guimont 2007]
Inhibitors (-) in Mus musculus: hexa-D-arginine (blocks furin activity, 85% inhibition of parathyroid hormone-related peptide maturation) [Guimont 2007]; soluble hemojuvelin is reduced in cells treated with a furin inhibitor [Silvestri 2008]; TPRARRRKKRT [Shiryaev 2007]; AEBSF (partially inhibits ectodomain shedding by 45%) [Veit 2007]; alpha1-antitrypsin [Veit 2007]; antipain (minimal inhibition of ectodomain shedding) [Veit 2007]; chymostatin (minimal inhibition of ectodomain shedding) [Veit 2007]; decanoyl-Arg-Val-Lys-Arg-chloromethyl ketone (efficiently inhibits ectodomain shedding by 95%) [Veit 2007]; E-64 (minimal inhibition of ectodomain shedding) [Veit 2007]; leupeptin (minimal inhibition of ectodomain shedding) [Veit 2007]; pepstatin A, 1,10-ortho-phenanthroline, EDTA, or TAPI-0 do not inhibit ectodomain shedding [Veit 2007]; 2-Bromopalmitate (inhibits nodal processing by Flag-tagged furin) [Blanchet 2008]; brefeldin A (inhibits the secretion of furin) [Blanchet 2008]; decanoyl-Arg-Val-Lys-Arg-chloromethylketone (furin inhibitor, pro-hepcidin activity is abolished) [Gagliardo 2009]; pro-hepcidin (hydrolytic activity of membrane furin against the fluorescent substrate Boc-RVRR-7-amino-4-methyl-coumarin is reduced by approximately 50% in presence of 2 micromol pro-hepcidin and completely abolished in presence of 5 micromol pro-hepcidin) [Gagliardo 2009]; siRNA (furin mRNA knockdown, pro-hepcidin activity is diminished) [Gagliardo 2009]; alpha1-antitrypsin Portland variant (i.e. alpha1-PDX, inhibits furin and the generation of soluble (pro)renin receptor) [Cousin 2009]; no inhibition by metalloprotease inhibitor GM6001 [Cousin 2009]; decanoyl-RVKR-chloromethyl ketone [Tian 2010]; design of specific small molecule inhibitors targeting furi, overview [Tian 2010]; acetyl-Val-Arg-4-amidinobenzylamide [Kuester 2011]; biotin-(8-(amino)-3,6-dioxa-octanoyl)2-Arg-Pro-Arg-4-amidinobenzylamide [Kuester 2011]; biotin-(8-(amino)-3,6-dioxa-octanoyl)2-Arg-Thr-Arg-4-amidinobenzylamide [Kuester 2011]; biotin-(8-(amino)-3,6-dioxa-octanoyl)3-Arg-Pro-Arg-4-amidinobenzylamide [Kuester 2011]; biotin-8-(amino)-3,6-dioxa-octanoyl-Arg-Pro-Arg-4-amidinobenzylamide [Kuester 2011]; biotin-8-(amino)-3,6-dioxa-octanoyl-Val-Arg-4-amidinobenzylamide [Kuester 2011]; phenylacetyl-Arg-Pro-Arg-4-amidinobenzylamide [Kuester 2011]; phenylacetyl-Arg-Thr-Arg-4-amidinobenzylamide [Kuester 2011]
Ki in Mus musculus: 0.00004 mM for nona-L-arginine (pH 7.0, 37°C) [Cameron 2000]; 0.000042 mM for nona-L-arginine (pH 7.0, 37°C) [Cameron 2000]; 0.000061 mM for octa-L-arginine (pH 7.0, 37°C) [Cameron 2000]; 0.000068 mM for hepta-L-arginine (pH 7.0, 37°C) [Cameron 2000]; 0.000106 mM for hexa-D-arginine (pH 7.0, 37°C) [Cameron 2000]; 0.000114 mM for tetra-L-arginine (pH 7.0, 37°C) [Cameron 2000]; 0.00042 mM for LLRVKR (pH 7.0, 37°C) [Cameron 2000]; 0.0008 mM for LLRVKR-NH2 (pH 7.0, 37°C) [Cameron 2000]; 0.00099 mM for penta-L-arginine (pH 7.0, 37°C) [Cameron 2000]; 0.0013 mM for Ac-RRKRRR-NH2 (pH 7.0, 37°C) [Cameron 2000]; 0.0016 mM for Ac-KRKRRR-NH2 (pH 7.0, 37°C) [Cameron 2000]; 0.0021 mM for Ac-HRKRRR-NH2 (pH 7.0, 37°C) [Cameron 2000]; 0.0023 mM for Ac-MRKRRR-NH2 (pH 7.0, 37°C) [Cameron 2000]; 0.0024 mM for Ac-D-Trp-D-Arg-D-Arg-D-Arg-D-Arg-D-Arg-NH2 (pH 7.0, 37°C) [Cameron 2000]; 0.0034 mM for LLRVKR-NH2 (pH 7.0, 37°C) [Cameron 2000]; 0.0034 mM for Ac-RHKRRR-NH2 (pH 7.0, 37°C) [Cameron 2000]; 0.0035 mM for AcLLRVKR (pH 7.0, 37°C) [Cameron 2000]; 0.0052 mM for Ac-KHKRRR-NH2 (pH 7.0, 37°C) [Cameron 2000]; 0.0053 mM for Ac-D-Trp-D-Arg-D-Arg-D-Arg-D-Arg-D-Leu-NH2 (pH 7.0, 37°C) [Cameron 2000]; 0.0064 mM for tetra-L-arginine (pH 7.0, 37°C) [Cameron 2000]; 0.007 mM for Ac-D-Trp-D-Arg-D-Arg-D-Arg-D-Ile-D-Arg-NH2 (pH 7.0, 37°C) [Cameron 2000]; 0.0103 mM for Ac-HHKRRR-NH2 (pH 7.0, 37°C) [Cameron 2000]; 0.0132 mM for Ac-MHKRRR-NH2 (pH 7.0, 37°C) [Cameron 2000]; 0.0227 mM for Ac-D-Trp-D-Arg-D-Arg-D-Arg-D-Ile-D-Leu-NH2 (pH 7.0, 37°C) [Cameron 2000]; 0.000006 mM for phenylacetyl-Arg-Thr-Arg-4-amidinobenzylamide (pH 7.0, 37°C) [Kuester 2011]; 0.000009 mM for biotin-(8-(amino)-3,6-dioxa-octanoyl)2-Arg-Thr-Arg-4-amidinobenzylamide (pH 7.0, 37°C) [Kuester 2011]; 0.0000151 mM for biotin-(8-(amino)-3,6-dioxa-octanoyl)3-Arg-Pro-Arg-4-amidinobenzylamide (pH 7.0, 37°C) [Kuester 2011]; 0.0000367 mM for phenylacetyl-Arg-Pro-Arg-4-amidinobenzylamide (pH 7.0, 37°C) [Kuester 2011]; 0.0000383 mM for biotin-8-(amino)-3,6-dioxa-octanoyl-Arg-Pro-Arg-4-amidinobenzylamide (pH 7.0, 37°C) [Kuester 2011]; 0.0000574 mM for biotin-(8-(amino)-3,6-dioxa-octanoyl)2-Arg-Pro-Arg-4-amidinobenzylamide (pH 7.0, 37°C) [Kuester 2011]; 0.00239 mM for acetyl-Val-Arg-4-amidinobenzylamide (pH 7.0, 37°C) [Kuester 2011]; 0.0042 mM for biotin-8-(amino)-3,6-dioxa-octanoyl-Val-Arg-4-amidinobenzylamide (pH 7.0, 37°C) [Kuester 2011]
IC50 in Mus musculus: 0.002 mM for lethal factor inhibitor 2 (IC50: 0.002 mM) [Peinado 2004]; 0.01 mM for (D-Arg)9 amide (IC50: 0.01 mM) [Peinado 2004]; 0.3 mM for (D-Arg)6 amide (IC50: 0.3 mM) [Peinado 2004]; 0.002 mM for pro-hepcidin [Gagliardo 2009]
KM in Mus musculus: 0.01 mM for Boc-RVRR-7-amido-4-methyl-coumarin [Gagliardo 2009]
Specific activity in Mus musculus: 0.35 µmol/min/mg (recombinant furin) [Cameron 2000]; 0.000025 µmol/min/mg (with Boc-RVRR-7-amido-4-methyl-coumarin as substrate) [Gagliardo 2009]
Function in Mus musculus: physiological function (the bioluminescence emission in the presence of firefly luciferase is furin-dependent and specific, furin activates the luciferase activity 30fold) [Dragulescu-Andrasi 2009]; physiological function (furin is responsible for the shedding of the endogenous (pro)renin receptor, (P)RR, it generates the soluble form of (P)RR, in cultured cells) [Cousin 2009]; evolution (molecular evolution of enzyme function in the proprotein convertase family, overview) [Tian 2010]; physiological function (furin serves as an intermolecular chaperone for matrix metalloprotease MMP-28 secretion by interacting with the propeptide domain of MMP-28. cleavage of MMP-28 at the furin consensus sequence does not occur and proteolytic inactive furin is equally effective in enhancing MMP-28 secretion) [Pavlaki 2011]; physiological function (in mice lacking furin in hepatocytes, the PCSK9-inactivated form is strongly reduced. Full-length, membrane-bound, but not soluble, furin is the cognate convertase which inactivates PCSK9 by cleavage at R218) [Essalmani 2011]; malfunction (placenta-specific knockdown of furin in the mouse leads to severe defects in syncytialization and embryonic lethality, phenotype, overview) [Zhou 2013]; physiological function (the multinucleated syncytial trophoblast, which forms the outermost layer of the placenta and serves multiple functions, is differentiated from and maintained by cytotrophoblast cell fusion. Cytotrophoblast cell fusion and syncytialization are accompanied by furin expression. Processing of type 1 IGF receptor by furin is an essential mechanism for syncytialization. Furin function is required for the development of syncytiotrophoblast structure in the labyrinth layer, as well as for normal embryonic development) [Zhou 2013]; malfunction (interleukin-2 is increased initially in furin-deficient mouse CD4+ T cells, but the T-cell receptor-induced interleukin-2 mRNA expression is not sustained in the absence of furin. Conditional deletion of FURIN in CD4+ T-cells leads to hyperactive T-cells and the overproduction of Th1 and Th2 cytokines and systemic autoimmunity as a result of the loss of Treg-mediated immunologic tolerance) [Ortutay 2015]; metabolism (furin-dependent transactivators in different mouse CD4+ T-cell subsets, overview) [Ortutay 2015]; physiological function (proprotein convertase substilisin/kexin-type (PCSK) enzymes regulate proprotein maturation by catalyzing the proteolytic cleavage of their substrates. The prototype PCSK furin is induced upon T-cell receptor (TCR) activation, and its expression in T cells is critical for the maintenance of peripheral immune tolerance. Proprotein convertase furin regulates T cell receptor-induced transactivation. TGF-beta1 and NOTCH1 are synthesized initially as inactive precursors and are proteolytically activated during T-cell activation. In Jurkat cells, furin is dispensable for immediate T-cell receptor (TCR) signaling steps, such as ERK, ZAP70, or LAT phosphorylation. Furin regulates the expression of interleukin-2 in human Jurkat T-cell lines, specific TGF-beta1-independent role for furin in interleukin-2 regulation. Furin activates specifically and nonredundantly the anti-inflammatory cytokine pro-TGF-beta1 and thus, directly modulates the activity of CD4+ and CD8+ T-cells. Importantly, Furin regulates its own activity by autocleavage, and its mRNA and protein levels are modulated dynamically during alterations in T-cell physiology) [Ortutay 2015]
Expression in Mus musculus: up-regulated (furin expression is upregulated by the Th1 hallmark cytokine interleukin-12. T-cell activation via T-cell receptor induces FURIN expression) [Ortutay 2015]
Localisation in Mus musculus: Golgi trans-face (human, mainly, the enzyme can translocate between the cell surface and the trans-Golgi network) [Hatsuzawa 1992a]; Golgi membrane [Hatsuzawa 1992b]; Golgi apparatus (trans Golgi network) [Cameron 2000, Bowler 2002]; membrane (membrane-bound) [Cameron 2000]; Golgi apparatus [Veit 2007, Cousin 2009]; localization of furin predominantly outside lipid rafts [Veit 2007]; cytoplasm (cytoplasmic tail) [Blanchet 2008]; membrane [Gagliardo 2009, Essalmani 2011]; intracellular [Cousin 2009]; cytoplasm (colocalization with matrix metalloproteinase MMP-28) [Pavlaki 2011]
Source tissue in Mus musculus: J774A.1 cell [Rozan 2004]; embryo [Anders 2006, Veit 2007, Blanchet 2008]; fibroblast [Anders 2006]; ATDC5 cell [Guimont 2007]; furin mRNA and protein highly expressed in T helper 1 cells compared with T helper 2 cells. Stat4 binding sites in the putative promoter region (2000 bp upstream of exon 1). Also present in CD4+ T cells [Pesu 2006]; CCD cell [Bruns 2007]; J-774 cell [Gagliardo 2009]; macrophage [Gagliardo 2009]; small intestine (PCSK3 is primarily expressed in the duodenum and the jejunum. PCSK3 is detectable in 75% of glucose-dependent insulinotropic polypeptide positive cells and 60% of substance P positive cells) [Gagnon 2009]; breast cancer cell [Dragulescu-Andrasi 2009]; ES-E14 cell [Cousin 2009]; glomerular epithelial cell [Cousin 2009]; RST-307 cell [Cousin 2009]; hepatocyte [Essalmani 2011]; placenta [Zhou 2013]; syncytial trophoblast [Zhou 2013]; culture condition:CD4+ cell [Ortutay 2015]
Variants in Mus musculus: LoVo/neo cells lacking functional furin are unable to activate both wild type Shiga toxin and mutant Shiga-2D toxin [Kurmanova 2007]; R335Q (cleavage mutant, soluble hemojuvelin is reduced) [Silvestri 2008]; deletion of the cysteine-rich domain and the cytoplasmic tail of furin does not abolish binding to cripto [Blanchet 2008]; production of lentiviruses carrying shRNA for furin and infection of blastocyststage embryos with the viruses, along with lentiviruses expressing EGFP [Zhou 2013]
Subunits in Mus musculus: x * 80000-85000, mouse, SDS-PAGE [Jean 1993]
Molecular weight in Mus musculus: 96000 Da (mouse, gel filtration) [Nakayama 1994]; 3 different forms, MW 81000, 83000 and 96000, may be produced by differential processing of a furin molecule and mature furin may be autocatalytically produced [Hatsuzawa 1992b]; 59000 Da (gel filtration) [Cameron 2000]; 61000 Da (Western blotting with anti-furin antiserum MON148) [Cameron 2000]
pH optimum in Mus musculus: 6.5-7.5 (tert-butoxycarbonyl-Arg-Val-Arg-Arg-4-methylcoumarin 7-amide) [Hatsuzawa 1992a]; 7 (around, tert-butoxycarbonyl-Arg-Val-Arg-Arg-4-methylcoumarin 7-amide) [Hatsuzawa 1992a]; 7 [Hatsuzawa 1992b]; 5.5-6 (proalbumin) [Brennan 1994b]; 6 (acetyl-Arg-Ser-Lys-Arg-4-methylcoumaryl 7-amide) [Jean 1993]; 5.5-6.5 [Zhou 1993]
pH range in Mus musculus: 5-6.5 (5: about 35% of activity maximum, 6.5: about 15% of activity maximum, mouse, acetyl-Arg-Ser-Lys-Arg-4-methylcoumarin 7-amide) [Jean 1993]
Temperature optimum in Mus musculus: 37 °C (assay at) [Hatsuzawa 1992b, Zhou 1993]
pH stability in Mus musculus: 5 (30°C, 2 h, 50 mM MES buffer, 10% loss of activity) [Brennan 1994b]; 7 (30°C, 2 h, 50 mM MES buffer, about 90% loss of activity) [Brennan 1994b]
Stability in Mus musculus: Unstable at low protein concentration [Nakayama 1994]
Storage in Mus musculus: -20°C, 5 mg/ml bovine serum albumin, less than 5% loss of activity after 2 months [Nakayama 1994]; -80°C, 5-20% loss of activity after 2 weeks [Nakayama 1994]; 4°C, 5 mg/ml bovine serum albumin, 0.02% NaN3, less than 5% loss of activity after 2 months [Nakayama 1994]; -10°C, 10% glycerol, 90% loss of activity after 1 week [Zhou 1993]; -80°C, 10% glycerol, no detectable loss of activity over 6 months [Cameron 2000]
Crystal structure in Mus musculus: triclinic crystals, space group P1, unit cell dimensions a = 93.3 A, b = 135.4 A, c = 137.8 A [Sarac 2002]; crystal structure of furin with bound decanoyl-Arg-Val-Lys-Arg-chloromethylketone inhibitor [Decha 2008]
Cloning in Mus musculus: soluble ectodomain of furin is expressed in dihydrofolate reductase-amplified CHO cells [Sarac 2002]; cDNA cloning [Cameron 2000]; stably transfected LoVo cells expressing either furin (LoVo/fur) or the vector alone (LoVo/neo) [Kurmanova 2007]; furin cDNA ligated into a modified pCEP-Pu vector carrying a 5'-SPARC/BM40 signal peptide and a 3'-FLAG tag. HEK 293-EBNA cells cotransfected with full-length alpha1(XXIII) or furin cDNA and phosphatidylinositol-linked placental alkaline phosphatase or human transferrin receptor cDNA, respectively [Veit 2007]; 293T cells transfected with furin [Blanchet 2008]; expression in COS-1 cell [Pavlaki 2011]; gene FURIN, quantitative RT-PCR expression analysis [Ortutay 2015]
Purification in Mus musculus: partial [Jean 1993]; recombinant furin [Cameron 2000]; purification protocol combining the heterologous expression of furin from CHO cells with an affinity step that efficiently extracts only active furin from the conditioned medium by using furin-specific inhibitor moieties as bait. The best affinity tag used, biotin-(8-(amino)-3,6-dioxa-octanoyl)2-Arg-Pro-Arg-4-4-amidinobenzylamide coupled to streptavidin-Sepharose beads, is used in a three-step chromatographic protocol and routinely results in a high yield of a homogeneous furin preparation with a specific activity of about 60 units/mg protein [Kuester 2011]

References:
[Hatsuzawa 1992a] Hatsuzawa, K.; Murakami, K.; Nakayama, K. Molecular and enzymatic properties of furin, a Kex2-like endoprotease involved in precursor cleavage at Arg-X-Lys/Arg-Arg sites (1992), J. Biochem., 111, 296-301.
[Nakayama 1994] Nakayama, K. Purification of recombinant soluble forms of furin produced in Chinese hamster ovary cells (1994), Methods Enzymol., 244, 167-175.
[Brennan 1994a] Brennan, S.O.; Nakayama, K. Cleavage of proalbumin peptides by furin reveals unexpected restrictions at the P2 and P1 sites (1994), FEBS Lett., 347, 80-84.
[Hatsuzawa 1992b] Hatsuzawa, K.; Nagahama, M.; Takahashi, S.; Takada, K.; Murakami, K.; Nakayama, K. Purification and characterization of furin, a Kex2-like processing endoprotease, produced in Chinese hamster ovary cells (1992), J. Biol. Chem., 267, 16094-16099.
[Oda 1992] Oda, K.; Misumi, Y.; Ikehara, Y.; Brennan, S.O.; Hatsuzawa, K.; Nakayama, K. Proteolytic cleavages of proalbumin and complement Pro-C3 in vitro by a truncated soluble form of furin, a mammalian homologue of the yeast Kex2 protease (1992), Biochem. Biophys. Res. Commun., 189, 1353-1361.
[Rehemtulla 1992] Rehemtulla, A.; Kaufman, R.J. Preferred sequence requirements for cleavage of pro-von Willebrand factor by propeptide-processing enzymes (1992), Blood, 79, 2349-2355.
[Brennan 1994b] Brennan, S.O.; Nakayama, K. Furin has the proalbumin substrate specificity and serpin inhibitory properties of an in situ hepatic convertase (1994), FEBS Lett., 338, 147-151.
[Jean 1993] Jean, F.; Basak, A.; Rondeau, N.; Benjannet, S.; Hendy, G.N.; Seidah, N.G. Enzymic characterization of murine and human prohormone convertase-1 (mPC1 and hPC1) expressed in mammalian GH4C1 cells (1993), Biochem. J., 292, 891-900.
[Zhou 1993] Zhou, Y.; Lindberg, I. Purification and characterization of the prohormone convertase PC1(PC3) (1993), J. Biol. Chem., 268, 5615-5623.
[Sarac 2002] Sarac, M.S.; Cameron, A.; Lindberg, I. The furin inhibitor hexa-D-arginine blocks the activation of Pseudomonas aeruginosa exotoxin A in vivo (2002), Infect. Immun., 70, 7136-7139.
[Cameron 2000] Cameron, A.; Appel, J.; Houghten, R.A.; Lindberg, I. Polyarginines are potent furin inhibitors (2000), J. Biol. Chem., 275, 36741-36749.
[Bowler 2002] Bowler, R.P.; Nicks, M.; Olsen, D.A.; Thogersen, I.B.; Valnickova, Z.; Hojrup, P.; Franzusoff, A.; Enghild, J.J.; Crapo, J.D. Furin proteolytically processes the heparin-binding region of extracellular superoxide dismutase (2002), J. Biol. Chem., 277, 16505-16511.
[Henrich 2003] Henrich, S.; Cameron, A.; Bourenkov, G.P.; Kiefersauer, R.; Huber, R.; Lindberg, I.; Bode, W.; Than, M.E. The crystal structure of the proprotein processing proteinase furin explains its stringent specificity (2003), Nat. Struct. Biol., 10, 520-526.
[Peinado 2004] Peinado, J.R.; Kacprzak, M.M.; Leppla, S.H.; Lindberg, I. Cross-inhibition between furin and lethal factor inhibitors (2004), Biochem. Biophys. Res. Commun., 321, 601-605.
[Dey 2004] Dey, A.; Norrbom, C.; Zhu, X.; Stein, J.; Zhang, C.; Ueda, K.; Steiner, D.F. Furin and prohormone convertase 1/3 are major convertases in the processing of mouse pro-growth hormone-releasing hormone (2004), Endocrinology, 145, 1961-1971.
[Rozan 2004] Rozan, L.; Krysan, D.J.; Rockwell, N.C.; Fuller, R.S. Plasticity of extended subsites facilitates divergent substrate recognition by Kex2 and furin (2004), J. Biol. Chem., 279, 35656-35663.
[Anders 2006] Anders, L.; Mertins, P.; Lammich, S.; Murgia, M.; Hartmann, D.; Saftig, P.; Haass, C.; Ullrich, A. Furin-, ADAM 10-, and gamma-secretase-mediated cleavage of a receptor tyrosine phosphatase and regulation of beta-catenins transcriptional activity (2006), Mol. Cell. Biol., 26, 3917-3934.
[Guimont 2007] Guimont, P.; Grondin, F.; Dubois, C.M. Sox9-dependent transcriptional regulation of the proprotein convertase furin (2007), Am. J. Physiol. Cell Physiol., 293, C172-C183.
[Guo 2008] Guo, X.L.; Li, L.; Wei, D.Q.; Zhu, Y.S.; Chou, K.C. Cleavage mechanism of the H5N1 hemagglutinin by trypsin and furin (2008), Amino Acids, 35, 375-382.
[Kurmanova 2007] Kurmanova, A.; Llorente, A.; Polesskaya, A.; Garred, O.; Olsnes, S.; Kozlov, J.; Sandvig, K. Structural requirements for furin-induced cleavage and activation of Shiga toxin (2007), Biochem. Biophys. Res. Commun., 357, 144-149.
[Decha 2008] Decha, P.; Rungrotmongkol, T.; Intharathep, P.; Malaisree, M.; Aruksakunwong, O.; Laohpongspaisan, C.; Parasuk, V.; Sompornpisut, P.; Pianwanit, S.; Kokpol, S.; Hannongbua, S. Source of high pathogenicity of an Avian influenza virus H5N1: Why H5 is better cleaved by furin (2008), Biophys. J., 95, 128-134.
[Pesu 2006] Pesu, M.; Muul, L.; Kanno, Y.; OShea, J.J. Proprotein convertase furin is preferentially expressed in T helper 1 cells and regulates interferon gamma (2006), Blood, 108, 983-985.
[Silvestri 2008] Silvestri, L.; Pagani, A.; Camaschella, C. Furin-mediated release of soluble hemojuvelin: a new link between hypoxia and iron homeostasis (2008), Blood, 111, 924-931.
[Shiryaev 2007] Shiryaev, S.A.; Remacle, A.G.; Ratnikov, B.I.; Nelson, N.A.; Savinov, A.Y.; Wei, G.; Bottini, M.; Rega, M.F.; Parent, A.; Desjardins, R.; Fugere, M.; Day, R.; Sabet, M.; Pellecchia, M.; Liddington, R.C.; Smith, J.W.; Mustelin, T.; Guiney, D.G.; Lebl, M.; Strongin, A.Y. Targeting host cell furin proprotein convertases as a therapeutic strategy against bacterial toxins and viral pathogens (2007), J. Biol. Chem., 282, 20847-20853.
[Veit 2007] Veit, G.; Zimina, E.P.; Franzke, C.W.; Kutsch, S.; Siebolds, U.; Gordon, M.K.; Bruckner-Tuderman, L.; Koch, M. Shedding of collagen XXIII is mediated by furin and depends on the plasma membrane microenvironment (2007), J. Biol. Chem., 282, 27424-27435.
[Bruns 2007] Bruns, J.B.; Carattino, M.D.; Sheng, S.; Maarouf, A.B.; Weisz, O.A.; Pilewski, J.M.; Hughey, R.P.; Kleyman, T.R. Epithelial Na+ channels are fully activated by furin- and prostasin-dependent release of an inhibitory peptide from the gamma-subunit (2007), J. Biol. Chem., 282, 6153-6160.
[Blanchet 2008] Blanchet, M.H.; Le Good, J.A.; Mesnard, D.; Oorschot, V.; Baflast, S.; Minchiotti, G.; Klumperman, J.; Constam, D.B. Cripto recruits Furin and PACE4 and controls Nodal trafficking during proteolytic maturation (2008), EMBO J., 27, 2580-2591.
[Gagliardo 2009] Gagliardo, B.; Kubat, N.; Faye, A.; Jaouen, M.; Durel, B.; Deschemin, J.C.; Canonne-Hergaux, F.; Sari, M.A.; Vaulont, S. Pro-hepcidin is unable to degrade the iron exporter ferroportin unless maturated by a furin-dependent process (2009), J. Hepatol., 50, 394-401.
[Gagnon 2009] Gagnon, J.; Mayne, J.; Mbikay, M.; Woulfe, J.; Chretien, M. Expression of PCSK1 (PC1/3), PCSK2 (PC2) and PCSK3 (furin) in mouse small intestine (2009), Regul. Pept., 152, 54-60.
[Dragulescu-Andrasi 2009] Dragulescu-Andrasi, A.; Liang, G.; Rao, J. In vivo bioluminescence imaging of furin activity in breast cancer cells using bioluminogenic substrates (2009), Bioconjug. Chem., 20, 1660-1666.
[Cousin 2009] Cousin, C.; Bracquart, D.; Contrepas, A.; Corvol, P.; Muller, L.; Nguyen, G. Soluble form of the (pro)renin receptor generated by intracellular cleavage by furin is secreted in plasma (2009), Hypertension, 53, 1077-1082.
[Tian 2010] Tian, S.; Jianhua, W. Comparative study of the binding pockets of mammalian proprotein convertases and its implications for the design of specific small molecule inhibitors (2010), Int. J. Biol. Sci., 6, 89-95.
[Pavlaki 2011] Pavlaki, M.; Zucker, S.; Dufour, A.; Calabrese, N.; Bahou, W.; Cao, J. Furin functions as a nonproteolytic chaperone for matrix metalloproteinase-28: MMP-28 propeptide sequence requirement (2011), Biochem. Res. Int., 2011, 630319.
[Kuester 2011] Kuester, M.; Becker, G.L.; Hardes, K.; Lindberg, I.; Steinmetzer, T.; Than, M.E. Purification of the proprotein convertase furin by affinity chromatography based on PC-specific inhibitors (2011), Biol. Chem., 392, 973-981.
[Essalmani 2011] Essalmani, R.; Susan-Resiga, D.; Chamberland, A.; Abifadel, M.; Creemers, J.W.; Boileau, C.; Seidah, N.G.; Prat, A. In vivo evidence that furin from hepatocytes inactivates PCSK9 (2011), J. Biol. Chem., 286, 4257-4263.
[Hajdin 2010] Hajdin, K.; DAlessandro, V.; Niggli, F.K.; Schaefer, B.W.; Bernasconi, M. Furin targeted drug delivery for treatment of rhabdomyosarcoma in a mouse model (2010), PLoS ONE, 5, e10445.
[Zhou 2013] Zhou, Z.; Zhang, Q.; Lu, X.; Wang, R.; Wang, H.; Wang, Y.L.; Zhu, C.; Lin, H.Y.; Wang, H. The proprotein convertase furin is required for trophoblast syncytialization (2013), Cell Death Dis., 4, e593-e602.
[Ortutay 2015] Ortutay, Z.; Oksanen, A.; Aittomaeki, S.; Ortutay, C.; Pesu, M. Proprotein convertase furin regulates T cell receptor-induced transactivation (2015), J. Leukoc. Biol., 98, 73-83 .